NADP
Seriola lalandi, Comparative Toxicogenomics Database, MeSH D009249

Interactions in context:
- PRDX4 protein modified form results in increased oxidation of NADP (PMID 20381631)
- TXN affects the reaction [PRDX4 protein modified form results in increased oxidation of NADP] (PMID 20381631)
